# hsa-miR-563

Organism: Homo sapiens
Source: miRTarBase
Content: experimentally tested microRNA to target interactions; genes are those of the organism named

Weak evidence from HITS-CLIP, PMID 19536157 (2):
TMEM67 KCTD12

Weak evidence from HITS-CLIP, PMID 21572407 (1):
- EXOC2 (exocyst complex component 2)

Weak evidence from HITS-CLIP, PMID 23313552 (1):
- SPIN4 (spindlin family member 4)

Weak evidence from HITS-CLIP, PMID 23824327 (1):
SH2B3

Weak evidence from HITS-CLIP, PMID 24906430 (1):
- FNBP1 (formin binding protein 1)

Weak evidence from PAR-CLIP, PMID 20371350 (2):
IGFBP5, SLC16A1

Weak evidence from PAR-CLIP, PMID 21572407 (2):
- LIN28B (lin-28 RNA binding posttranscriptional regulator B)
- PLRG1 (pleiotropic regulator 1)

Weak evidence from PAR-CLIP, PMID 22012620 (2):
- ACTR2 (actin related protein 2)
- ERCC8 (ERCC excision repair 8, CSA ubiquitin ligase complex subunit)

Weak evidence from PAR-CLIP, PMID 22100165 (1):
- PNKD (PNKD metallo-beta-lactamase domain containing)

Weak evidence from PAR-CLIP, PMID 23446348 (4):
- COX20 (cytochrome c oxidase assembly factor COX20)
- H4C8 (H4 clustered histone 8)
- SPATA2 (spermatogenesis associated 2)
- ZNF268 (zinc finger protein 268)

Weak evidence from PAR-CLIP, PMID 23592263 (5):
CCND1, MARCKS, RUBCN, SFXN1, SINHCAF

Weak evidence from PAR-CLIP, PMID 26701625 (3):
B4GALT2, C8orf58, DLG5

Weak evidence from PAR-CLIP, PMID 27292025 (2):
RBMS2, DCAF12
